# arnC, undecaprenyl phosphate-L-Ara4FN transferase (Escherichia coli K-12)

Lipid-related gene in the LIPID MAPS Proteome Database (LMP007749). Gene ID 945275. UniProt P77757.

Synonyms: ECK2247; JW2248; ORF2; pmrF; yfbF
Summary: Involved in the modification of lipid A phosphates with aminoarabinose that is required for polymyxin B and cationic antimicrobial peptide resistance. [More information is available at EcoGene: EG14090]. ArnC is an undecaprenyl transferase that acts in a pathway which modifies lipid A phosphates with 4-amino-4-deoxy-L-arabinose (L-Ara4N), causing increased resistance to polymyxin . [More information is available at EcoCyc: G7167].
Catalytic Activity: UDP-4-deoxy-4-formamido-beta-L-arabinose + ditrans,octacis-undecaprenyl phosphate = UDP + 4-deoxy-4- formamido-alpha-L-arabinose ditrans,octacis-undecaprenyl phosphate. {ECO:0000269 PubMed:15695810}.
Function: Catalyzes the transfer of 4-deoxy-4-formamido-L- arabinose from UDP to undecaprenyl phosphate. The modified arabinose is attached to lipid A and is required for resistance to polymyxin and cationic antimicrobial peptides. {ECO:0000269 PubMed:11706007}.
Induction: Induced by BasR. {ECO:0000250}.
Pathway: Bacterial outer membrane biogenesis; lipopolysaccharide biosynthesis. {ECO:0000269 PubMed:17928292}.
Pathway: Glycolipid biosynthesis; 4-amino-4-deoxy-alpha-L- arabinose undecaprenyl phosphate biosynthesis; 4-amino-4-deoxy- alpha-L-arabinose undecaprenyl phosphate from UDP-4-deoxy-4- formamido-beta-L-arabinose and undecaprenyl phosphate: step 1/2. {ECO:0000269 PubMed:17928292}.
Similarity: Belongs to the glycosyltransferase 2 family. {ECO:0000305}.
Subcellular Location: Cell inner membrane; Multi-pass membrane protein.
KEGG pathways: Amino sugar and nucleotide sugar metabolism; Biosynthesis of secondary metabolites
BioCyc pathways: polymyxin resistance
GO function: phosphotransferase activity, for other substituted phosphate groups (IDA); transferase activity, transferring glycosyl groups (IEA)
GO process: 4-amino-4-deoxy-alpha-L-arabinopyranosyl undecaprenyl phosphate biosynthetic process (IEA); lipid A biosynthetic process (IEA); lipopolysaccharide biosynthetic process (IEA); response to antibiotic (IEA)
GO component: integral component of membrane (IEA); membrane (IDA); plasma membrane (IEA)
Domains: ArnC_tfrase; Glycosyltransferase 2-like; Nucleotide-diphospho-sugar transferases